ORN transport in Pseudomonas aeruginosa PAO1
Subsystem of Published model iMO1056, a genome-scale metabolic model of Pseudomonas aeruginosa PAO1. It holds 1 reaction and 8 genes.
The model file names no subsystems; reactions are grouped by the subsystem or pathway that their identifiers have in BiGG, VMH, KEGG or MetaCyc, so a group may be only a fragment of its pathway.

1. ornithine transport via ABC system (ORNabc), EC 3.6.3.21
   ATP [cytosol] + H2O [cytosol] + L-Ornithine [extracellular] => ADP [cytosol] + H+ [cytosol] + L-Ornithine [cytosol] + Phosphate [cytosol]
   Genes: (PA1256 and PA1257 and PA1258 and PA1260) or (aotJ and aotM and aotP and aotQ)